Equation: imidazole-4-acetate + 5-phospho-alpha-D-ribose 1-diphosphate + ATP + H2O = 1-(5-phosphoribosyl)imidazole-4-acetate + ADP + phosphate + diphosphate + H(+)
Left side:
- imidazole-4-acetate [imidazol-4-ylacetate]: CHEBI:57969; formula C5H5N2O2, charge -1; SMILES O=C([O-])Cc1c[nH]cn1
- 5-phospho-alpha-D-ribose 1-diphosphate [5-O-phosphonato-α-D-ribofuranosyl diphosphate(5−)]: CHEBI:58017; formula C5H8O14P3, charge -5; SMILES O=P([O-])([O-])OC[C@H]1O[C@H](OP(=O)([O-])OP(=O)([O-])[O-])[C@H](O)[C@@H]1O
- ATP [ATP(4−)]: CHEBI:30616; formula C10H12N5O13P3, charge -4; SMILES Nc1ncnc2c1ncn2[C@@H]1O[C@H](COP(=O)([O-])OP(=O)([O-])OP(=O)([O-])[O-])[C@@H](O)[C@H]1O
- H2O [water]: CHEBI:15377; formula H2O, charge 0; SMILES O
Right side:
- 1-(5-phosphoribosyl)imidazole-4-acetate [[1-(5-phosphonatoribosyl)imidazol-4-yl]acetate(3−)]: CHEBI:57903; formula C10H12N2O9P, charge -3; SMILES O=C([O-])Cc1cn(C2O[C@H](COP(=O)([O-])[O-])[C@@H](O)[C@H]2O)cn1
- ADP [ADP(3−)]: CHEBI:456216; formula C10H12N5O10P2, charge -3; SMILES Nc1ncnc2c1ncn2[C@@H]1O[C@H](COP(=O)([O-])OP(=O)([O-])[O-])[C@@H](O)[C@H]1O
- phosphate [hydrogenphosphate]: CHEBI:43474; formula HO4P, charge -2; SMILES O=P([O-])([O-])O
- diphosphate [diphosphate(3−)]: CHEBI:33019; formula HO7P2, charge -3; SMILES O=P([O-])([O-])OP(=O)([O-])O
- H(+) [hydron]: CHEBI:15378; formula H, charge 1; SMILES [H+]
Reaction SMILES (left to right): O=C([O-])CC1=CNC=N1.O=P([O-])([O-])OC[C@H]1O[C@H](OP(=O)([O-])OP(=O)([O-])[O-])[C@H](O)[C@@H]1O.NC1=NC=NC2=C1N=CN2[C@@H]1O[C@H](COP(=O)([O-])OP(=O)([O-])OP(=O)([O-])[O-])[C@@H](O)[C@H]1O.[H]O[H]>>O=C([O-])CC1=CN(C2O[C@H](COP(=O)([O-])[O-])[C@@H](O)[C@H]2O)C=N1.NC1=NC=NC2=C1N=CN2[C@@H]1O[C@H](COP(=O)([O-])OP(=O)([O-])[O-])[C@@H](O)[C@H]1O.O=P([O-])([O-])O.O=P([O-])([O-])OP(=O)([O-])O.[H+]
Status: approved, chemically balanced.

Literature: PMID:14235540

Enzyme classification: EC 6.3.4.8, imidazoleacetate--phosphoribosyldiphosphate ligase
Gene Ontology function: GO:0047483 imidazoleacetate-phosphoribosyldiphosphate ligase activity
Cross-references: MetaCyc 6.3.4.8-RXN; KEGG R04068
Rhea entry RHEA:16485.
